isoborneol
Rattus norvegicus, Comparative Toxicogenomics Database, MeSH C022871

Isoborneol results in decreased expression of mRNA:
- Abcb1a (PMID 26593909)

Isoborneol results in decreased expression of protein:
- Abcb1a (PMID 26593909)

Isoborneol results in increased expression of mRNA:
- Cyp2b1 (PMID 27889497)

Interactions in context:
- benzyloxycarbonylleucyl-leucyl-leucine aldehyde inhibits the reaction [isoborneol results in decreased expression of ABCB1A protein] (PMID 26593909)
- SN50 peptide inhibits the reaction [isoborneol results in decreased expression of ABCB1A protein] (PMID 26593909)
- UGT2B15 protein results in increased metabolism of isoborneol (PMID 7574722)

Effects on cell and tissue processes:
- isoborneol promotes the reaction [Amodiaquine results in increased cell death], in Hepatocytes, Cells (PMID 19059302)
- isoborneol results in increased positive regulation of I-kappaB phosphorylation, in Blood-Brain Barrier, Cells, Cultured (PMID 26593909)
- isoborneol promotes the reaction [Amodiaquine results in decreased regulation of mitochondrial membrane potential], in Hepatocytes, Cells (PMID 19059302)
- isoborneol results in decreased xenobiotic transmembrane transport, in Blood-Brain Barrier, Cells, Cultured (PMID 26593909)
- [isoborneol results in decreased xenobiotic transmembrane transport] which results in increased uptake of Xanthenes analog, in Blood-Brain Barrier, Cells, Cultured (PMID 26593909)
- isoborneol results in increased xenobiotic transport across blood-brain barrier, in Blood-Brain Barrier, Cells, Cultured (PMID 26593909)
- [isoborneol results in increased xenobiotic transport across blood-brain barrier] which results in increased transport of Digoxin, in Blood-Brain Barrier, Cells, Cultured (PMID 26593909)
- [isoborneol results in increased xenobiotic transport across blood-brain barrier] which results in increased transport of Verapamil, in Blood-Brain Barrier, Cells, Cultured (PMID 26593909)
